Curated chemical-gene interactions, Comparative Toxicogenomics Database
Organism: Mus musculus

Effects on cell and tissue processes:
- [belinostat results in increased DNA modification] which results in increased oxidation of the compound, in Bone Marrow (PMID 29733868)
- [Ethylnitrosourea results in increased DNA modification] which results in increased oxidation of the compound, in Bone Marrow (PMID 29733868)

Compound: Purines (MeSH D011687)
